Tcf4: innate immunity interactions
Curated in InnateDB. Organism: Mus musculus.

- Rel interacts with Tcf4 (physical association; Tcf4 dna). chromatin immunoprecipitation assays, macrophage, bone marrow, PMID 19270711
- Tcf4 interacts with Atf3 (physical association; Tcf4 dna). chromatin immunoprecipitation assays, macrophage, bone marrow, PMID 19270711